# Sodium/glutamate symport carrier protein (gltS, PA3176); also called Glutamate permease

Organism: Pseudomonas aeruginosa PAO1
Location: Cell inner membrane; Multi-pass membrane protein
General function: Involved in glutamate:sodium symporter activity
Specific function: Catalyzes the sodium-dependent uptake of extracellular glutamate

## Reactions
2 Na +[periplasm] + L-glutamate [periplasm] => 2 Na +[cytosol] + L-glutamate [cytosol]
2 Na+[periplasm] + L-glutamate[periplasm] => 2 Na+[cytosol] + L-glutamate[cytosol]

## Metabolites
D-Glutamic acid; L-Glutamate; Sodium

## Gene Ontology
Component: cell part; integral to membrane; intrinsic to membrane; membrane part
Function: glutamate:sodium symporter activity; organic acid transmembrane transporter activity; organic acid:sodium symporter activity; sodium:amino acid symporter activity; substrate-specific transmembrane transporter activity; transmembrane transporter activity; transporter activity
Process: anion transport; establishment of localization; ion transport; L-glutamate transport; organic anion transport; transport